Organism: Arabidopsis thaliana
Source: PlantGSEA

Genes (13):
- NF-YC1 (nuclear factor Y, subunit C1)
- NF-YC10 (nuclear factor Y, subunit C10)
- NF-YC11 (nuclear factor Y, subunit C11)
- NF-YC12 (nuclear factor Y, subunit C12)
- NF-YC13 (nuclear factor Y, subunit C13)
- NF-YC2 (nuclear factor Y, subunit C2)
- NF-YC3 (nuclear factor Y, subunit C3)
- NF-YC4 (nuclear factor Y, subunit C4)
- NF-YC5 (nuclear factor Y, subunit C5)
- NF-YC6 (nuclear factor Y, subunit C6)
- NF-YC7 (nuclear factor Y, subunit C7)
- NF-YC8 (nuclear factor Y, subunit C8)
- NF-YC9 (nuclear factor Y, subunit C9)

Gene set: CCAAT-HAP5_TRANSCRIPTION_FACTOR_FAMILY
CCAAT-HAP5 Transcription Factor Family
Collection: other
